Map: Neuroactive ligand signaling
KEGG network variation map nt06544, Homo sapiens
Category: Pathway view; Cellular process

[Members]
- Glutamate-GRM-GNAQ/S signaling pathway (N01878): Glutamate -> GRM1/5 -> (GNAQ,GNAS) -> (PLCB,ADCY)
- Glutamate-GRM-GNAI/O signaling pathway (N01879): Glutamate -> GRM -> (GNAI,GNAO) -| ADCY
- Transport of calcium (N00970): Glutamate -> NMDAR -> Ca2+
- Transport of natrium, AMPAR (N01883): Glutamate -> GRIA -> Na+
- Transport of natrium, KA receptor (N01882): Glutamate -> GRIK -> Na+
- Transport of glutamate, EAAT (N01884): Glutamate(extracellular) -- EAAT -> Glutamate(cyto)
- Transport of glutamine, SNAT (N01885): Glutamine(extracellular) -- SNAT -> Glutamine(cyto)
- Glutamate transport in synapse (N01886): Glutamine -- GLS -> Glutamate(cyto) -- vGLUT -> Glutamate(vesicular)
- Glutamine metabolism and transport in neuron (N01893): Glutamine -- GLS -> Glutamate(cyto) -- GAD -> GABA(cyto) -- VGAT -> GABA(vesicular)
- GRM1/5-interacting partners (N01881): (NCDN,TAMALIN,FRMPD4) == GRM1/5
- GRM1/5-interacting scaffold proteins (N01880): GRM1/5 == (DLG4,DLGAP1,SHANK,HOMER) == NMDAR
- GABA-GABBR-GNAI/O signaling pathway (N01888): GABA -> GABBR -> (GNAI,GNAO) -| ADCY
- Gbeta/gamma-KCNJ signaling (N01889): (GNAI,GNAO) // (GNB+GNG) -> KCNJ
- Gbeta/gamma-CACNA signaling (N01899): (GNAI,GNAO) // (GNB+GNG) -| CACNA1A/B
- Transport of chloride, GABAA receptor (N01887): GABA -> GABR -> Cl-
- GABA metabolism and transport in glia (N01892): GABA(extracellular) -- GAT2/3 -> GABA(cyto) -- ABAT -> Succinate -> Glutamate -- GLUL -> Glutamine(cyto) -- SNAT3/5 -> Glutamine(extracellular)
- N01891: 
- Gephyrin-containing complex at inhibitory synapse (N01890): NRXN == NLGN2 == GPHN == ARHGEF9
- Acetylcholine-CHRM-GNAQ/11 signaling pathway (N01894): Acetylcholine -> CHRM -> (GNAQ,GNA11) -> PLCB
- Transport of natrium/calcium, CHRN (N01895): Acetylcholine -> CHRN -> (Na+,Ca2+)
- Acetylcholine metabolism and transport in neuron (N01896): Acetylcholine -- ACHE -> Choline(extracellular) -- SLC5A7 -> Choline(cyto) -- CHAT -> Acetylcholine(cyto) -- SLC18A3 -> Acetylcholine(vesicular)
- Dopamine-DRD-GNAQ/S signaling pathway (N01897): Dopamine -> DRD1/5 -> (GNAQ,GNAS,GNAL) -> (PLCB,ADCY5)
- Dopamine-DRD-GNAI/O signaling pathway (N01898): Dopamine -> DRD -> (GNAI,GNAO) -| ADCY5
- Transport of dopamine into the neuron (N01790): Dopamine(outer) -- DAT -> Dopamine(inner)
- Transport of dopamine to synaptic vesicle (N01040): Dopamine -- VMAT -> Dopamine(SV)
- Dopamine metabolism (N01530): Tyr+BH4 -- TH -> L-Dopa -- DDC -> Dopamine -- MAO -> DOPAL
- Dopamine metabolism in astrocyte (N01918): Dopamine -- (COMT,LRTOMT) >> MAO >> ADH -> HVA
- Dopamine/Adrenaline metabolism in presynaptic neuron (N01919): Dopamine -- DBH -> Noradrenaline -- PNMT -> Adrenaline -- COMT >> MAO -> MHPG
- Norepinephrine-ADRA2-GNAI/O signaling pathway (N01903): Norepinephrine -> ADRA2 -> (GNAI,GNAO) -| ADCY
- Norepinephrine-ADRB-GNAS signaling pathway (N01904): Norepinephrine -> ADRB -> GNAS -> ADCY
- AC-PKA-HCN signaling (N01905): ADCY -> cAMP -> PKA -> PPP1R1B -| PP1 -| HCN
- Transport of norepinephrine into neuron (N01920): Norepinephrine(extracellular) -- SLC6A2 -> Norepinephrine(cyto)
- Serotonin-HTR2-GNAQ/11 signaling pathway (N01900): Serotonin -> HTR2 -> (GNAQ,GNA11) -> (PLCB,PLA2G4)
- Serotonin-HTR1/5-GNAI/O signaling pathway (N01901): Serotonin -> (HTR1,HTR5A) -> (GNAI,GNAO) -| ADCY
- Transport of serotonin, SLC6A4 (N01902): Serotonin(extracellular) -- SLC6A4 -> Serotonin(cyto)
- Serotonin metabolism (N01551): Trp -- TPH1/2 >> DDC -> Serotonin -- MAO -> 5-HIAL
- ADP/UDP-glucose-P2RY-GNAI/O signaling pathway (N01908): (ADP,UDP-glucose) -> P2RY12/13/14 -> (GNAI,GNAO) -| ADCY
- Transport of calcium, P2RX (N01909): ATP -> P2RX -> Ca2+
- Adenine nucleotide conversion (N01910): ATP -- ENTPD1/3 -> ADP -- ENTPD1/2/3 -> AMP -- NT5E/C -> Adenosine
- Transport of ATP, SLC17A9 (N01911): ATP(cyto) -- SLC17A9 -> ATP(vesicular)
- Histamine metabolism and transport in neuron (N01912): Histidine -- HDC -> Histamine(cyto) -- VMAT2 -> Histamine(vesicular) -> Histamine(extracellular) -- (SLC22A3,SLC29A4) -> Histamine(cyto) -- HNMT -> N-Methylhistamine
- Glycine transport in neuron (N01906): Glycine(extracellular) -- SLC6A5/9 -> Glycine(cyto) -- SLC32A1 -> Glycine(vesicular)
- Transport of chloride, GLR (N01907): Glycine -> GLR -> Cl-
- Melanocortin receptor signaling, MSH (N01913): MSH -> (MC3R,MC4R) -> GNAS -> ADCY
- Melanocortin receptor signaling, AgRP (N01914): AgRP -| (MC3R,MC4R) -> GNAS -> ADCY
- Preprohormone cleavage, POMC (N01916): POMC -- PCSK1/2/3 -> MSH,Opioids
- Preprohormone cleavage, PDYN (N01917): PDYN -- PCSK1/2/3 -> Opioids
- N01915: 

[Cross-references]
- PATH: hsa04082 hsa04724 hsa04727 hsa04725 hsa04728 hsa04726
